Caption: (a,c) AUROC of cumulative serum endotype and mBALF endotype with clinical score (b,d) over represented metabolic pathway of ARDS associated changes in serum and mBALF (e) integrated biological network of ARDS.
Paper: Distinct Metabolic Endotype Mirroring Acute Respiratory Distress Syndrome (ARDS) Subphenotype and its Heterogeneous Biology. Akhila Viswan, et al. Sci Rep. 2019;9:2108. PMC6375936, Figure 7
Pathway figure: (a,c) AUROC of cumulative serum endotype and mBALF endotype with clinical score (b,d) over represented metabolic pathway of ARDS associated changes in serum and mBALF (e) integrated biological network of ARDS
